Reaction catalysed:
- 2'-deoxyribonucleotide-(2'-deoxyribose 5'-phosphate)-2'-deoxyribonucleotide-DNA = a 3'-end 2'-deoxyribonucleotide-(2,3-dehydro-2,3-deoxyribose 5'-phosphate)-DNA + a 5'-end 5'-phospho-2'-deoxyribonucleoside-DNA + H(+)
Rhea reactions: 2'-deoxyribonucleotide-(2'-deoxyribose 5'-phosphate)-2'-deoxyribonucleotide-DNA = a 3'-end 2'-deoxyribonucleotide-(2,3-dehydro-2,3-deoxyribose 5'-phosphate)-DNA + a 5'-end 5'-phospho-2'-deoxyribonucleoside-DNA + H(+) (RHEA:66592)
Cofactors recorded on its proteins: Zn(2+) (508), [4Fe-4S] cluster (32), Mg(2+) (7), Fe(2+) (2)

- Mycobacterium tuberculosis (strain CDC 1551 / Oshkosh): nth (P9WQ10), nei1 (P9WNB8), nei2 (P9WNC0), fpg1 (P9WNC2)
- Mycobacterium ulcerans (strain Agy99): mutM (A0PQ49)
- Mycobacteroides abscessus (strain ATCC 19977 / DSM 44196 / CCUG 20993 / CIP 104536 / JCM 13569 / NCTC 13031 / TMC 1543 / L948) (Mycobacterium abscessus): mutM (B1MDL2)
- Mycolicibacterium gilvum (strain PYR-GCK) (Mycobacterium gilvum (strain PYR-GCK)): mutM (A4TE57)
- Mycolicibacterium paratuberculosis (strain ATCC BAA-968 / K-10) (Mycobacterium paratuberculosis): mutM (Q73VL9)
- Mycolicibacterium smegmatis (strain ATCC 700084 / mc(2)155) (Mycobacterium smegmatis): nei2 (A0QT90), fpg (A0QV21)
- Mycolicibacterium vanbaalenii (strain DSM 7251 / JCM 13017 / BCRC 16820 / KCTC 9966 / NRRL B-24157 / PYR-1) (Mycobacterium vanbaalenii): mutM (A1T737)
- Mycoplasma mobile (strain ATCC 43663 / 163K / NCTC 11711) (Mesomycoplasma mobile): mutM (Q6KHS0)
- Mycoplasmoides genitalium (strain ATCC 33530 / DSM 19775 / NCTC 10195 / G37) (Mycoplasma genitalium): mutM (P55825)
- Mycoplasmoides pneumoniae (strain ATCC 29342 / M129 / Subtype 1) (Mycoplasma pneumoniae): mutM (P75402)
- Mycoplasmopsis pulmonis (strain UAB CTIP) (Mycoplasma pulmonis): mutM (Q98QQ1)
- Nanoarchaeum equitans (strain Kin4-M): NEQ515 (Q74MX2)
- Neisseria gonorrhoeae (strain ATCC 700825 / FA 1090): mutM (Q5F8Z9)
- Neisseria meningitidis serogroup A / serotype 4A (strain DSM 15465 / Z2491): mutM (P57014)
- Neisseria meningitidis serogroup B (strain ATCC BAA-335 / MC58): mutM (P55044)
- Nitratidesulfovibrio vulgaris (strain ATCC 29579 / DSM 644 / CCUG 34227 / NCIMB 8303 / VKM B-1760 / Hildenborough) (Desulfovibrio vulgaris): mutM (Q726D5)
- Nitrobacter winogradskyi (strain ATCC 25391 / DSM 10237 / CIP 104748 / NCIMB 11846 / Nb-255): mutM (Q3SWN3)
- Nitrosococcus oceani (strain ATCC 19707 / BCRC 17464 / JCM 30415 / NCIMB 11848 / C-107): mutM (Q3J7U5)
- Nitrosomonas europaea (strain ATCC 19718 / CIP 103999 / KCTC 2705 / NBRC 14298): mutM (Q82S12)
- Nitrosomonas eutropha (strain DSM 101675 / C91 / Nm57): mutM (Q0AD66)
- Nitrosospira multiformis (strain ATCC 25196 / NCIMB 11849 / C 71): mutM (Q2YBI1)
- Nocardia farcinica (strain IFM 10152): mutM (Q5YS09)
- Nocardioides sp. (strain ATCC BAA-499 / JS614): mutM (A1SLU7)
- Nostoc punctiforme (strain ATCC 29133 / PCC 73102): mutM (B2J5G0)
- Nostoc sp. (strain PCC 7120 / SAG 25.82 / UTEX 2576): mutM (Q8YP80)
- Novosphingobium aromaticivorans (strain ATCC 700278 / DSM 12444 / CCUG 56034 / CIP 105152 / NBRC 16084 / F199): mutM (Q2GAT0)
- Oceanobacillus iheyensis (strain DSM 14371 / CIP 107618 / JCM 11309 / KCTC 3954 / HTE831): mutM (Q8EPE6)
- Oryctolagus cuniculus (Rabbit): RPS3 (G1TNM3)
- Paraburkholderia phymatum (strain DSM 17167 / CIP 108236 / LMG 21445 / STM815) (Burkholderia phymatum): mutM (B2JCP3)
- Paraburkholderia phytofirmans (strain DSM 17436 / LMG 22146 / PsJN) (Burkholderia phytofirmans): mutM (B2SXG9)
- Paraburkholderia xenovorans (strain LB400): mutM (Q145W8)
- Paracoccus denitrificans (strain Pd 1222): mutM (A1BAN2)
- Parafrankia sp. (strain EAN1pec): mutM (A8L594)
- Parasynechococcus marenigrum (strain WH8102): mutM (Q7U4V2)
- Parvibaculum lavamentivorans (strain DS-1 / DSM 13023 / NCIMB 13966): mutM (A7HZC4)
- Pasteurella multocida (strain Pm70): mutM (P57910)
- Pectobacterium atrosepticum (strain SCRI 1043 / ATCC BAA-672) (Erwinia carotovora subsp. atroseptica): nei (Q6D7H0), mutM (Q6DAV4)
- Pectobacterium carotovorum subsp. carotovorum (strain PC1): nei (C6DCC8), mutM (C6DIB8)
- Pediococcus pentosaceus (strain ATCC 25745 / CCUG 21536 / LMG 10740 / 183-1w): mutM (Q03GC2)
- Pelobacter propionicus (strain DSM 2379 / NBRC 103807 / OttBd1): mutM (A1AV29)
- Pelotomaculum thermopropionicum (strain DSM 13744 / JCM 10971 / SI): mutM (A5D0T6)
- Phenylobacterium zucineum (strain HLK1): mutM (B4RC43)
- Photobacterium damsela subsp. piscicida (Pasteurella piscicida): mutM (Q8VW76)
- Photobacterium profundum (strain SS9): mutM (Q6LVN0)
- Photorhabdus laumondii subsp. laumondii (strain DSM 15139 / CIP 105565 / TT01) (Photorhabdus luminescens subsp. laumondii): mutM (Q7MY36)
- Picrophilus torridus (strain ATCC 700027 / DSM 9790 / JCM 10055 / NBRC 100828 / KAW 2/3): ogg (Q6L1T6)
- Polaromonas naphthalenivorans (strain CJ2): mutM (A1VKP2)
- Polaromonas sp. (strain JS666 / ATCC BAA-500): mutM (Q12DZ5)
- Polynucleobacter necessarius subsp. necessarius (strain STIR1): mutM (B1XS61)
- Pongo abelii (Sumatran orangutan) (Pongo pygmaeus abelii): NEIL2 (Q5RAJ7), RPS3 (Q5R465)
- Prochlorococcus marinus (strain AS9601): mutM (A2BPD1)
- Prochlorococcus marinus (strain MIT 9211): mutM (A9BDY5)
- Prochlorococcus marinus (strain MIT 9215): mutM (A8G2Y9)
- Prochlorococcus marinus (strain MIT 9301): mutM (A3PB53)
- Prochlorococcus marinus (strain MIT 9312): mutM (Q31CK0)
- Prochlorococcus marinus (strain MIT 9313): mutM (Q7V8Y5)
- Prochlorococcus marinus (strain MIT 9515): mutM (A2BUV8)
- Prochlorococcus marinus (strain NATL1A): mutM (A2C0H4)
- Prochlorococcus marinus (strain NATL2A): mutM (Q46H41)
- Prochlorococcus marinus (strain SARG / CCMP1375 / SS120): mutM (Q7VDK6)
- Prochlorococcus marinus subsp. pastoris (strain CCMP1986 / NIES-2087 / MED4): mutM (Q7V2X4)
- Proteus mirabilis (strain HI4320): mutM (B4F0X6)
- Protochlamydia amoebophila (strain UWE25): mutM (Q6MCT3)
- Pseudoalteromonas atlantica (strain T6c / ATCC BAA-1087): mutM (Q15ZV5)
- Pseudomonas aeruginosa (strain ATCC 15692 / DSM 22644 / CIP 104116 / JCM 14847 / LMG 12228 / 1C / PRS 101 / PAO1): mutM (Q9L7T2)
- Pseudomonas aeruginosa (strain LESB58): mutM (B7V2S0)
- Pseudomonas aeruginosa (strain UCBPP-PA14): mutM (Q02U58)
- Pseudomonas entomophila (strain DSM 28517 / CCUG 61470 / CECT 7985 / L48): mutM (Q1IGF3)
- Pseudomonas fluorescens (strain ATCC BAA-477 / NRRL B-23932 / Pf-5): mutM (Q4K4A5)
- Pseudomonas fluorescens (strain Pf0-1): mutM (Q3K566)
- Pseudomonas fluorescens (strain SBW25): mutM (C3K3N6)
- Pseudomonas paraeruginosa (strain DSM 24068 / PA7) (Pseudomonas aeruginosa (strain PA7)): mutM (A6UYG0)
- Pseudomonas putida (strain ATCC 47054 / DSM 6125 / CFBP 8728 / NCIMB 11950 / KT2440): mutM (Q88CQ5)
- Pseudomonas putida (strain ATCC 700007 / DSM 6899 / JCM 31910 / BCRC 17059 / LMG 24140 / F1): mutM (A5WAF9)
- Pseudomonas putida (strain GB-1): mutM (B0KN79)
- Pseudomonas putida (strain W619): mutM (B1J2M4)
- Pseudomonas savastanoi pv. phaseolicola (strain 1448A / Race 6) (Pseudomonas syringae pv. phaseolicola (strain 1448A / Race 6)): mutM (Q48CK1)
- Pseudomonas syringae pv. syringae (strain B728a): mutM (Q4ZM34)
- Pseudomonas syringae pv. tomato (strain ATCC BAA-871 / DC3000): mutM (Q88AH6)
- Psychrobacter arcticus (strain DSM 17307 / VKM B-2377 / 273-4): mutM (Q4FUU7)
- Psychromonas ingrahamii (strain DSM 17664 / CCUG 51855 / 37): mutM (A1SR12)
- Pyrobaculum aerophilum (strain ATCC 51768 / DSM 7523 / JCM 9630 / CIP 104966 / NBRC 100827 / IM2): PAE2237 (Q8ZVK6)
- Pyrococcus abyssi (strain GE5 / Orsay): PYRAB10170 (Q9UZY0)
- Pyrococcus furiosus (strain ATCC 43587 / DSM 3638 / JCM 8422 / Vc1): PF0904 (Q8U2D5)
- Pyrococcus horikoshii (strain ATCC 700860 / DSM 12428 / JCM 9974 / NBRC 100139 / OT-3): PH1229 (O58954)
- Ralstonia nicotianae (strain ATCC BAA-1114 / GMI1000) (Ralstonia solanacearum): mutM (Q8Y2D7)
- Ralstonia pickettii (strain 12J): mutM (B2UES0)
- Rattus norvegicus (Rat): Polb (P06766), Ogg1 (O70249), Rps3 (P62909)
- Rhizobium etli (strain ATCC 51251 / DSM 11541 / JCM 21823 / NBRC 15573 / CFN 42): mutM (Q2KDA9)
- Rhizobium etli (strain CIAT 652): mutM (B3PZ93)
- Rhizobium johnstonii (strain DSM 114642 / LMG 32736 / 3841) (Rhizobium leguminosarum bv. viciae): mutM (Q1MMD9)
- Rhizobium leguminosarum bv. trifolii (strain WSM2304): mutM (B5ZYK9)
- Rhizobium meliloti (strain 1021) (Ensifer meliloti) (Sinorhizobium meliloti): mutM (Q59752)
- Rhizorhabdus wittichii (strain DSM 6014 / CCUG 31198 / JCM 15750 / NBRC 105917 / EY 4224 / RW1) (Sphingomonas wittichii): mutM (A5VG06)
- Rhodococcus erythropolis (strain PR4 / NBRC 100887): mutM (C0ZXQ5)
- Rhodococcus jostii (strain RHA1): mutM (Q0S2E0)
- Rhodococcus opacus (strain B4): mutM (C1B2Q5)
- Rhodopseudomonas palustris (strain ATCC BAA-98 / CGA009): mutM (Q6NDM1)
- Rhodopseudomonas palustris (strain BisA53): mutM (Q07UF4)
- Rhodopseudomonas palustris (strain BisB18): mutM (Q21CD4)
- Rhodopseudomonas palustris (strain BisB5): mutM (Q13EN7)
- Rhodopseudomonas palustris (strain HaA2): mutM (Q2J2I0)
- Rhodopseudomonas palustris (strain TIE-1): mutM (B3Q620)
- Rhodospirillum centenum (strain ATCC 51521 / SW): mutM (B6IVU4)
- Rhodospirillum rubrum (strain ATCC 11170 / ATH 1.1.1 / DSM 467 / LMG 4362 / NCIMB 8255 / S1): mutM (Q2RMQ2)
- Rickettsia africae (strain ESF-5): mutM (C3PLF5)
- Rickettsia bellii (strain OSU 85-389): mutM (A8GXR0)
- Rickettsia bellii (strain RML369-C): mutM (Q1RJY6)
- Rickettsia canadensis (strain McKiel): mutM (A8EZP5)
- Rickettsia conorii (strain ATCC VR-613 / Malish 7): nth (Q92GH4), mutM (Q92GT4)
- Rickettsia felis (strain ATCC VR-1525 / URRWXCal2) (Rickettsia azadi): nth (Q4UK93), mutM (Q4UMW5)
- Rickettsia massiliae (strain Mtu5): mutM (A8F2H0)
- Rickettsia peacockii (strain Rustic): mutM (C4K2K4)
- Rickettsia prowazekii (strain Madrid E): nth (O05956)
- Rickettsia rickettsii (strain Iowa): mutM (B0BUU0)
- Rickettsia rickettsii (strain Sheila Smith): mutM (A8GTA0)
- Rickettsia typhi (strain ATCC VR-144 / Wilmington): nth (Q68W04)
- Rippkaea orientalis (strain PCC 8801 / RF-1) (Cyanothece sp. (strain PCC 8801)): mutM (B7K1T1)
- Roseiflexus castenholzii (strain DSM 13941 / HLO8): mutM (A7NQM8)
- Roseiflexus sp. (strain RS-1): mutM (A5UUN1)
- Roseobacter denitrificans (strain ATCC 33942 / OCh 114) (Erythrobacter sp. (strain OCh 114)) (Roseobacter denitrificans): mutM (Q16DL0)
- Ruegeria pomeroyi (strain ATCC 700808 / DSM 15171 / DSS-3) (Silicibacter pomeroyi): mutM (Q5LWT9)
- Ruegeria sp. (strain TM1040) (Silicibacter sp.): mutM (Q1GC55)
- Ruthia magnifica subsp. Calyptogena magnifica: mutM (A1AW02)
- Saccharolobus islandicus (strain L.S.2.15 / Lassen #1) (Sulfolobus islandicus): ogg (C3MPU9)
- Saccharolobus islandicus (strain M.14.25 / Kamchatka #1) (Sulfolobus islandicus): ogg (C3MUW1)
- Saccharolobus islandicus (strain M.16.27) (Sulfolobus islandicus): ogg (C3N5H5)
- Saccharolobus islandicus (strain M.16.4 / Kamchatka #3) (Sulfolobus islandicus): ogg (C4KH41)
- Saccharolobus islandicus (strain Y.G.57.14 / Yellowstone #1) (Sulfolobus islandicus): ogg (C3NE39)
- Saccharolobus islandicus (strain Y.N.15.51 / Yellowstone #2) (Sulfolobus islandicus): ogg (C3NHM4)
- Saccharolobus solfataricus (strain ATCC 35092 / DSM 1617 / JCM 11322 / P2) (Sulfolobus solfataricus): ogg (Q97ZK2)
- Saccharomyces cerevisiae (strain ATCC 204508 / S288c) (Baker's yeast): NTG1 (P31378), NTG2 (Q08214), OGG1 (P53397)
- Saccharophagus degradans (strain 2-40 / ATCC 43961 / DSM 17024): mutM (Q21EE3)
- Saccharopolyspora erythraea (strain ATCC 11635 / DSM 40517 / JCM 4748 / NBRC 13426 / NCIMB 8594 / NRRL 2338): mutM (A4FMJ7)
- Salinispora arenicola (strain CNS-205): mutM (A8M661)
- Salinispora tropica (strain ATCC BAA-916 / DSM 44818 / JCM 13857 / NBRC 105044 / CNB-440): mutM (A4X4F8)
- Salmonella agona (strain SL483): nei (B5EZF2), mutM (B5EXE0)
- Salmonella arizonae (strain ATCC BAA-731 / CDC346-86 / RSK2980): nei (A9MJM8), mutM (A9MKN9)
- Salmonella choleraesuis (strain SC-B67): nei (Q57RM1), mutM (Q57IA7)
- Salmonella dublin (strain CT_02021853): nei (B5FNF0), mutM (B5FM59)
- Salmonella enteritidis PT4 (strain P125109): nei (B5QWF8), mutM (B5R5F9)
- Salmonella gallinarum (strain 287/91 / NCTC 13346): nei (B5R679), mutM (B5RGF2)
- Salmonella heidelberg (strain SL476): nei (B4TBC8), mutM (B4T9C0)
- Salmonella newport (strain SL254): nei (B4SZD3), mutM (B4SXD7)
- Salmonella paratyphi A (strain AKU_12601): nei (B5BC82), mutM (B5BI09)
- Salmonella paratyphi A (strain ATCC 9150 / SARB42): nei (Q5PCL7), mutM (Q5PC09)
- Salmonella paratyphi B (strain ATCC BAA-1250 / SPB7): nei (A9MTR2), mutM (A9MVN0)
- Salmonella paratyphi C (strain RKS4594): nei (C0PWD7), mutM (C0Q1W8)
- Salmonella schwarzengrund (strain CVM19633): nei (B4TQ44), mutM (B4TZX7)
- Salmonella typhi: nei (Q8Z8D2), mutM (Q8Z2H2)
- Salmonella typhimurium (strain LT2 / SGSC1412 / ATCC 700720): nei (P0CL05), mutM (O54326)
- Salmonella typhimurium (strain SL1344): nei (E1W9M1)
- Schizosaccharomyces pombe (strain 972 / ATCC 24843) (Fission yeast): nth1 (Q09907)
- Serratia marcescens: mutM (Q9X981)
- Serratia proteamaculans (strain 568): mutM (A8GLE2)
- Shewanella amazonensis (strain ATCC BAA-1098 / SB2B): mutM (A1S1S3)
- Shewanella baltica (strain OS155 / ATCC BAA-1091): mutM (A3CYP7)
- Shewanella baltica (strain OS185): mutM (A6WUE9)
- Shewanella baltica (strain OS195): mutM (A9KW47)
- Shewanella baltica (strain OS223): mutM (B8EDQ9)
- Shewanella denitrificans (strain OS217 / ATCC BAA-1090 / DSM 15013): mutM (Q12SR9)
- Shewanella halifaxensis (strain HAW-EB4): mutM (B0TN04)
- Shewanella loihica (strain ATCC BAA-1088 / PV-4): mutM (A3QJA8)
- Shewanella oneidensis (strain ATCC 700550 / JCM 31522 / CIP 106686 / LMG 19005 / NCIMB 14063 / MR-1): mutM (Q8E8D9)
- Shewanella pealeana (strain ATCC 700345 / ANG-SQ1): mutM (A8HA27)
- Shewanella piezotolerans (strain WP3 / JCM 13877): mutM (B8CVD1)
- Shewanella sp. (strain ANA-3): mutM (A0L2N2)
- Shewanella sp. (strain MR-4): mutM (Q0HDC3)
- Shewanella sp. (strain MR-7): mutM (Q0HPK4)
- Shewanella sp. (strain W3-18-1): mutM (A1RE25)
- Shewanella woodyi (strain ATCC 51908 / MS32): mutM (B1KL38)
- Shigella boydii serotype 18 (strain CDC 3083-94 / BS512): nei (B2TU97), mutM (B2TTU9)
- Shigella boydii serotype 4 (strain Sb227): nei (Q324J6), mutM (Q31UZ1)
- Shigella dysenteriae serotype 1 (strain Sd197): nei (Q32IL9), mutM (Q329M2)
- Shigella flexneri: nei (Q83LZ7), mutM (P64149)
- Shigella flexneri serotype 5b (strain 8401): nei (Q0T6V4), mutM (Q0SYG3)
- Shigella sonnei (strain Ss046): nei (Q3Z489), mutM (Q3YVZ7)
- Shouchella clausii (strain KSM-K16) (Alkalihalobacillus clausii): mutM (Q5WEG7)
- Sinorhizobium fredii (strain NBRC 101917 / NGR234): mutM (C3MCY7)
- Sinorhizobium medicae (strain WSM419) (Ensifer medicae): mutM (A6UFF8)
- Sodalis glossinidius (strain morsitans): mutM (Q2NQU4)
- Solibacter usitatus (strain Ellin6076): mutM (Q01RU9)
- Sphingopyxis alaskensis (strain DSM 13593 / LMG 18877 / RB2256) (Sphingomonas alaskensis): mutM (Q1GN82)
- Stenotrophomonas maltophilia (strain K279a): mutM (B2FU49)
- Stenotrophomonas maltophilia (strain R551-3): mutM (B4SRN0)
- Streptococcus agalactiae serotype III (strain NEM316): mutM (P64152)
- Streptococcus agalactiae serotype Ia (strain ATCC 27591 / A909 / CDC SS700): mutM (Q3K028)
- Streptococcus agalactiae serotype V (strain ATCC BAA-611 / 2603 V/R): mutM (P64153)
- Streptococcus mutans serotype c (strain ATCC 700610 / UA159): mutM (P55045)
- Streptococcus pneumoniae (strain ATCC BAA-255 / R6): mutM (Q8DQ33)
- Streptococcus pneumoniae serotype 4 (strain ATCC BAA-334 / TIGR4): mutM (Q97R61)
- Streptococcus pyogenes serotype M1: mutM (Q9A131)
- Streptococcus pyogenes serotype M18 (strain MGAS8232): mutM (Q8P250)
- Streptococcus pyogenes serotype M28 (strain MGAS6180): mutM (Q48UU6)
- Streptococcus pyogenes serotype M3 (strain ATCC BAA-595 / MGAS315): mutM (P0DB14)
- Streptococcus pyogenes serotype M3 (strain SSI-1): mutM (P0DB15)
- Streptococcus pyogenes serotype M6 (strain ATCC BAA-946 / MGAS10394): mutM (Q5XDE4)
- Streptococcus thermophilus (strain ATCC BAA-250 / LMG 18311): mutM (Q5M576)
- Streptococcus thermophilus (strain CNRZ 1066): mutM (Q5M0P0)
- Streptomyces avermitilis (strain ATCC 31267 / DSM 46492 / JCM 5070 / NBRC 14893 / NCIMB 12804 / NRRL 8165 / MA-4680): mutM (Q82JU0)
- Streptomyces coelicolor (strain ATCC BAA-471 / A3(2) / M145): nei (O86820), mutM (Q9ZBQ6)
- Streptomyces griseus subsp. griseus (strain JCM 4626 / CBS 651.72 / NBRC 13350 / KCC S-0626 / ISP 5235): mutM (B1VYY1)
- Stutzerimonas stutzeri (strain A1501) (Pseudomonas stutzeri): mutM (A4VRM9)
- Sulfolobus acidocaldarius (strain ATCC 33909 / DSM 639 / JCM 8929 / NBRC 15157 / NCIMB 11770): nth (Q4J8R2), ogg (Q4J929)
- Sulfurisphaera tokodaii (strain DSM 16993 / JCM 10545 / NBRC 100140 / 7) (Sulfolobus tokodaii): ogg (Q972A8)
- Sus scrofa (Pig): RPS3 (Q0Z8U2)
- Symbiobacterium thermophilum (strain DSM 24528 / JCM 14929 / IAM 14863 / T): mutM (Q67R59)
- Synechococcus elongatus: mutM (P95744)
- Synechococcus sp. (strain ATCC 27144 / PCC 6301 / SAUG 1402/1) (Anacystis nidulans): mutM (Q08079)
- Synechocystis sp. (strain ATCC 27184 / PCC 6803 / Kazusa): nth (P73715), mutM (P74290)
- Syntrophomonas wolfei subsp. wolfei (strain DSM 2245B / Goettingen): mutM (Q0AVE3)
- Syntrophotalea carbinolica (strain DSM 2380 / NBRC 103641 / GraBd1) (Pelobacter carbinolicus): mutM (Q3A3F2)
- Teredinibacter turnerae (strain ATCC 39867 / T7901): mutM (C5BLG1)
- Thermobifida fusca (strain YX): mutM (Q47S77)
- Thermococcus kodakarensis (strain ATCC BAA-918 / JCM 12380 / KOD1) (Pyrococcus kodakaraensis (strain KOD1)): TK0940 (Q5JI79)
- Thermomicrobium roseum (strain ATCC 27502 / DSM 5159 / P-2): mutM (B9L1Z5)
- Thermoplasma acidophilum (strain ATCC 25905 / DSM 1728 / JCM 9062 / NBRC 15155 / AMRC-C165): ogg (Q9HM55)
- Thermoplasma volcanium (strain ATCC 51530 / DSM 4299 / JCM 9571 / NBRC 15438 / GSS1): ogg (Q97CP1)
- Thermosynechococcus vestitus (strain NIES-2133 / IAM M-273 / BP-1): mutM (P59065)
- Thermotoga maritima (strain ATCC 43589 / DSM 3109 / JCM 10099 / NBRC 100826 / MSB8): nth (Q9WYK0), ogg (Q9X2E1)
- Thermotoga neapolitana (strain ATCC 49049 / DSM 4359 / NBRC 107923 / NS-E): ogg (B9K7J6)
- Thermotoga petrophila (strain ATCC BAA-488 / DSM 13995 / JCM 10881 / RKU-1): ogg (A5ILP7)
- Thermotoga sp. (strain RQ2): ogg (B1LAK2)
- Thermus thermophilus (strain ATCC 27634 / DSM 579 / HB8): mutM (O50606)
- Thermus thermophilus (strain ATCC BAA-163 / DSM 7039 / HB27): mutM (Q72HN2)
- Thioalkalivibrio sulfidiphilus (strain HL-EbGR7): mutM (B8GUQ6)
- Thiobacillus denitrificans (strain ATCC 25259 / T1): mutM (Q3SLR9)
- Treponema pallidum (strain DSM 117211 / Nichols): nth (O83754)
- Trichodesmium erythraeum (strain IMS101): mutM (Q117D2)
- Trichormus variabilis (strain ATCC 29413 / PCC 7937) (Anabaena variabilis): mutM (Q3MDP1)
- Ureaplasma parvum serovar 3 (strain ATCC 700970): mutM (Q9PQ76)
- Variovorax paradoxus (strain S110): mutM (C5CYZ1)
- Vesicomyosocius okutanii subsp. Calyptogena okutanii (strain HA): mutM (A5CX90)
- Vibrio atlanticus (strain LGP32) (Vibrio splendidus (strain Mel32)): mutM (B7VHK6)
- Vibrio campbellii (strain ATCC BAA-1116): mutM (A7MSN3)
- Vibrio cholerae serotype O1 (strain ATCC 39315 / El Tor Inaba N16961): mutM (Q9KVC5)
- Vibrio cholerae serotype O1 (strain ATCC 39541 / Classical Ogawa 395 / O395): mutM (A5F407)
- Vibrio cholerae serotype O1 (strain M66-2): mutM (C3LQI3)
- Vibrio parahaemolyticus serotype O3:K6 (strain RIMD 2210633): mutM (Q87T81)
- Vibrio vulnificus (strain CMCP6): mutM (Q8DDY4)
- Vibrio vulnificus (strain YJ016): mutM (Q7MPS3)
- Wolbachia pipientis subsp. Culex pipiens (strain wPip): mutM (B3CM71)
- Wolbachia pipientis wMel: mutM (Q73G10)
- Wolbachia sp. subsp. Brugia malayi (strain TRS): mutM (Q5GS47)
- Wolbachia sp. subsp. Drosophila simulans (strain wRi): mutM (C0R4I6)
- Xanthobacter versatilis: mutM (A7IKJ3)
- Xanthomonas campestris pv. campestris (strain 8004): mutM (Q4UNU6)
- Xanthomonas campestris pv. campestris (strain ATCC 33913 / DSM 3586 / NCPPB 528 / LMG 568 / P 25): mutM (Q8P3C4)
- Xanthomonas campestris pv. campestris (strain B100): mutM (B0RZ50)
- Xanthomonas citri pv. citri (strain 306): mutM (Q8PEQ4)
- Xanthomonas euvesicatoria pv. vesicatoria (strain 85-10) (Xanthomonas campestris pv. vesicatoria): mutM (Q3BM92)
- Xanthomonas oryzae pv. oryzae (strain KACC10331 / KXO85): mutM (Q5H667)
- Xanthomonas oryzae pv. oryzae (strain MAFF 311018): mutM (Q2P8V2)
- Xanthomonas oryzae pv. oryzae (strain PXO99A): mutM (B2STU3)
- Xenopus laevis (African clawed frog): polb (O57383), neil3 (A0A1L8HU22), rps3-a (P02350), rps3-b (P47835), xrcc5.L (Q6DDS9)
- Xylella fastidiosa (strain 9a5c): mutM1 (P64154)
- Xylella fastidiosa (strain Temecula1 / ATCC 700964): mutM1 (P64155)
- Yersinia enterocolitica serotype O:8 / biotype 1B (strain NCTC 13174 / 8081): mutM (A1JHR7)
- Yersinia pestis: mutM (Q8ZJP0)
- Yersinia pestis (strain Pestoides F): mutM (A4TSD4)
- Yersinia pestis bv. Antiqua (strain Angola): mutM (A9R677)
- Yersinia pestis bv. Antiqua (strain Antiqua): mutM (Q1C270)
- Yersinia pestis bv. Antiqua (strain Nepal516): mutM (Q1CD05)
- Yersinia pseudotuberculosis serotype I (strain IP32953): mutM (Q66GD3)
- Yersinia pseudotuberculosis serotype IB (strain PB1/+): mutM (B2JYN6)
- Yersinia pseudotuberculosis serotype O:1b (strain IP 31758): mutM (A7FCT7)
- Yersinia pseudotuberculosis serotype O:3 (strain YPIII): mutM (B1JQX0)
- Zymomonas mobilis subsp. mobilis (strain ATCC 31821 / ZM4 / CP4): mutM (Q9X3X1)

This is EC 4.2.99.18, DNA-(apurinic or apyrimidinic site) lyase.
Other names: AP endonuclease class I; AP lyase; deoxyribonuclease (apurinic or apyrimidinic); E.coli endonuclease III; endodeoxyribonuclease (apurinic or apyrimidinic); Micrococcus luteus UV endonuclease; phage-T4 UV endonuclease
Class: Lyases (EC 4.-.-.-) > Carbon-oxygen lyases (EC 4.2.-.-) > Other carbon-oxygen lyases (EC 4.2.99.-)
Comments:
- 'Nicking' of the phosphodiester bond is due to a lyase-type reaction, not hydrolysis.
- This group of enzymes was previously listed as endonucleases, under the number EC 3.1.25.2.
- Formerly EC 3.1.25.2. (part 2 of 2)
